CDC40: innate immunity interactions
Curated in InnateDB. Organism: Homo sapiens.

SUZ12 physically associates with CDC40 (physical association). anti bait coimmunoprecipitation, epithelial cell, prostate gland, PMID 24457600